C1R: innate immunity interactions
Curated in InnateDB. Organism: Homo sapiens.

- C1R physically interacts with C1S (physical interaction). surface plasmon resonance, PMID 10092586; pull down, PMID 10092586
- Complex of 103 interactors (physical association). anti bait coimmunoprecipitation, peripheral blood, PMID 22278372